Pathway figure: Cardioprotection from NAD+ repletion
Paper: NAD+ Metabolism as an Emerging Therapeutic Target for Cardiovascular Diseases Associated With Sudden Cardiac Death. Weiyi Xu, et al. Front Physiol. 2020;11:901. PMC7438569, FIGURE 5
Possible Homo sapiens genes, matched automatically to the figure's text: NAMPT, PARP1, CD38, SIRT1, PLD1, SIRT7, CAT, GATA4

Caption: Mechanisms of cardioprotection from NAD+ repletion. Pathological stimuli that predispose the heart to SCD-associated CVD may result in reduced activity of NAMPT and increased activities of CD38 and PARP, which leads to NAD+ depletion and disease progression. Repletion of NAD+ by supplementation of NAD+ boosters confers cardioprotective effects through multiple signaling pathways. NAD+ repletion enhances catabolism and stimulates ATP production resulting in downregulation of AMPK, which prevents overactivation of autophagy, promotes the PI3K/AKT and ERK1/2 pro-survival kinase pathways (RISK pathways), and inhibits the mPTP-induced cell death. NAD+ repletion also activates SIRT1/FOXO1/MnSOD pathway that increases the clearance of ROS, SIRT3-dependent mitochondrial protein deacetylation that restores mitochondrial function and SIRT7-dependent deacetylation of GATA4 which inhibits hypertrophy-related gene expression. These mechanisms lead to reduced myocardial injury and hypertrophic remodeling as well as improved cardiac function. In addition, NAD+ repletion activates CD38-mediated Ca2+signaling and PKC-dependent phosphorylation which improves the function of cardiac sodium channel NaV1.5 and lowers the risk for arrhythmia.
